1-stearoyl-2-docosahexaenoylglycerol
Mus musculus, Comparative Toxicogenomics Database, MeSH C524616

Interactions in context:
- [LIPC gene mutant form co-treated with LIPG gene mutant form] results in increased abundance of 1-stearoyl-2-docosahexaenoylglycerol (PMID 24777581)

Effects on cell and tissue processes:
- [Acetaminophen affects acylglycerol metabolic process] which results in increased abundance of 1-stearoyl-2-docosahexaenoylglycerol, in Placenta (PMID 39032760)
